SNRPD1 (small nuclear ribonucleoprotein D1 polypeptide 16kDa)
Signalling relations curated in SPIKE. Organism: Homo sapiens.

Member of: snRNP Sm core complex (complex)
Upstream: MYC activates (+) SNRPD1 by transcription regulation. MYC putative target genes [Zeller 2006, PMID 17093053]
Interacts with: GEMIN5 (Y2H) [PMID 17145710]; MED29 (Y2H) [PMID 17145710]; MED9 (Y2H) [PMID 17145710]; KAT5 (Y2H) [PMID 16169070]; SF3A2 [PMID 17332742]; LSM8 (Y2H) [PMID 17145710]; EEF1G (Y2H) [PMID 16169070]; DDX20 (IP) [PMID 16189514]; LSM2 (Y2H) [PMID 14667819]; MED19 (Y2H) [PMID 17145710]; DMTN (Y2H) [PMID 16169070]; SNRPD2 (IP) [PMID 9417867, 16189514]